MNXR142760: Di-myo-inositol 1,1' phosphate demand

Reaction: Di-myo-inositol 1,1' phosphate [side 1] = Di-myo-inositol 1,1' phosphate [side 2]
Mass and charge balanced. Transport between compartments.
Compounds:
- Di-myo-inositol 1,1' phosphate (MNXM148216; biggM:dip_d_d)

The same reaction in each source database:
- BiGG DM_dip_d_d_c (Di-myo-inositol 1,1' phosphate demand): Di-myo-inositol 1,1' phosphate [model boundary] = Di-myo-inositol 1,1' phosphate [cytosol]
